Reaction catalysed:
- L-seryl-[protein] + ATP = O-phospho-L-seryl-[protein] + ADP + H(+)
- L-threonyl-[protein] + ATP = O-phospho-L-threonyl-[protein] + ADP + H(+)
Rhea reactions: L-seryl-[protein] + ATP = O-phospho-L-seryl-[protein] + ADP + H(+) (RHEA:17989); L-threonyl-[protein] + ATP = O-phospho-L-threonyl-[protein] + ADP + H(+) (RHEA:46608)
Cofactors recorded on its proteins: Mg(2+) (60)

Swiss-Prot proteins (269 in 85 organisms):
- Aedes aegypti (Yellowfever mosquito) (Culex aegypti): Cdk8 (Q17IE8)
- Ailuropoda melanoleuca (Giant panda): CDK12 (D2H526)
- Ajellomyces capsulatus (Darling's disease fungus) (Histoplasma capsulatum): CDC2 (P54119)
- Antirrhinum majus (Garden snapdragon): CDC2A (Q38772), CDC2B (Q38773), CDC2C (Q38774), CDC2D (Q38775)
- Arabidopsis thaliana (Mouse-ear cress): CDKA-1 (P24100), CDKC-1 (Q9LFT8), CDKC-2 (Q8W4P1), CDKD-1 (Q9C9U2), CDKD-2 (Q9C9M7), CDKD-3 (Q9LMT0), CDKE-1 (Q84TI6), CDKF-1 (O80345), CDKG1 (Q9FGW5), CDKB1-1 (P25859), CDKB1-2 (Q2V419), CDKB2-1 (Q8LF80), CDKB2-2 (Q8LG64), MHK (P43294)
- Aspergillus clavatus (strain ATCC 1007 / CBS 513.65 / DSM 816 / NCTC 3887 / NRRL 1 / QM 1276 / 107): ssn3 (A1CL96)
- Aspergillus fischeri (strain ATCC 1020 / DSM 3700 / CBS 544.65 / FGSC A1164 / JCM 1740 / NRRL 181 / WB 181) (Neosartorya fischeri): ssn3 (A1D624)
- Aspergillus fumigatus (strain ATCC MYA-4609 / CBS 101355 / FGSC A1100 / Af293) (Neosartorya fumigata): bur1 (Q4WTN5), ssn3 (Q4WYR6)
- Aspergillus nidulans (strain FGSC A4 / ATCC 38163 / CBS 112.46 / NRRL 194 / M139) (Emericella nidulans): ptkA (Q96VK3), nimX (Q00646), ssn3 (Q5BAE1)
- Aspergillus niger (strain ATCC MYA-4892 / CBS 513.88 / FGSC A1513): ssn3 (A2QU77)
- Aspergillus oryzae (strain ATCC 42149 / RIB 40) (Yellow koji mold): ssn3 (Q2UC58)
- Aspergillus terreus (strain NIH 2624 / FGSC A1156): ssn3 (Q0CQK1)
- Bos taurus (Bovine): CDK10 (Q2TBL8), CDK12 (E1BB50), CDK13 (E1BB52), CDK1 (P48734), CDK2 (Q5E9Y0), CDK4 (Q32KY4), CDK9 (Q5EAB2), VRK3 (Q2YDN8)
- Caenorhabditis briggsae: cdk-1 (A8XA58), cdk-8 (P0C661)
- Caenorhabditis elegans: cdk-11.1 (Q09437), cdk-11.2 (Q23357), cdk-12 (P46551), pct-1 (Q8I7M8), cdk-1 (P34556), cdk-2 (O61847), cdk-4 (Q9XTR1), cdk-7 (G5EFV5), cdk-8 (P90866), cdk-9 (Q9TVL3), cdkl-1 (Q9U2H1)
- Callithrix jacchus (White-tufted-ear marmoset) (Simia Jacchus): CDK14 (B0VXE8)
- Candida albicans (Yeast): PHO85 (Q9HGY5)
- Candida albicans (strain SC5314 / ATCC MYA-2876) (Yeast): CRK1 (Q9Y7W4), CDC28 (P43063), SSN3 (Q5AHK2)
- Candida glabrata (strain ATCC 2001 / BCRC 20586 / JCM 3761 / NBRC 0622 / NRRL Y-65 / CBS 138) (Yeast) (Nakaseomyces glabratus): BUR1 (Q6FQ83), PHO85 (Q6FKD4), SSN3 (Q6FKC6)
- Carassius auratus (Goldfish): cdk1 (P51958), cdk2 (P43450), cdk7 (P51953)
- Chaetomium globosum (strain ATCC 6205 / CBS 148.51 / DSM 1962 / NBRC 6347 / NRRL 1970) (Soil fungus): SSN3 (Q2GYV9)
- Coccidioides immitis (strain RS) (Valley fever fungus): SSN3 (Q1EBK0)
- Cricetulus griseus (Chinese hamster) (Cricetulus barabensis griseus): CDK2 (O55076)
- Crithidia fasciculata: CRK2 (Q01917)
- Cryptococcus deneoformans (strain B-3501A) (Cryptococcus neoformans var. neoformans serotype D): SSN3 (P0CS77)
- Cryptococcus deneoformans (strain JEC21 / ATCC MYA-565) (Cryptococcus neoformans var. neoformans serotype D): SSN3 (P0CS76)
- Danio rerio (Zebrafish) (Brachydanio rerio): cdk15 (Q1RLU9), cdk20 (A8WIP6), cdk8 (Q8JH47), cdk9 (Q7SXE8), cdkl1 (Q6AXJ9)
- Dasypus novemcinctus (Nine-banded armadillo): CDK14 (C0RW22)
- Debaryomyces hansenii (strain ATCC 36239 / CBS 767 / BCRC 21394 / JCM 1990 / NBRC 0083 / IGC 2968) (Yeast) (Torulaspora hansenii): BUR1 (Q6BV06), PHO85 (Q6BRY2), SSN3 (Q6BM25)
- Dictyostelium discoideum (Social amoeba): cdk10 (Q55GS4), cdk11 (Q54RB2), cdk1 (P34112), cdk5 (P34117), cdk7 (P54685), cdk8 (Q95YH0), DDB_G0292550 (Q54D75), DDB_G0272797 (Q556J6), DDB_G0268078 (Q55FJ6), DDB_G0278487 (Q54Y06)
- Drosophila melanogaster (Fruit fly): Cdk12 (Q9VP22), Cdk1 (P23572), Cdk2 (P23573), Cdk5 (P48609), Cdk8 (Q9VT57), Pitslre (Q9VPC0)
- Encephalitozoon cuniculi (strain GB-M1) (Microsporidian parasite): CDC28 (Q8SR86), ECU08_0230 (Q8SRF5), ECU08_1790 (Q8SR90), ECU11_1290 (Q8SQU8)
- Entamoeba histolytica (strain ATCC 30459 / HM-1:IMSS / ABRM): CDC2 (Q04770)
- Eremothecium gossypii (strain ATCC 10895 / CBS 109.51 / FGSC 9923 / NRRL Y-1056) (Yeast) (Ashbya gossypii): BUR1 (Q75D46), PHO85 (Q751E8), SSN3 (Q751F5)
- Gallus gallus (Chicken): CDK1 (P13863), CDK9 (Q5ZKN1)
- Gibberella moniliformis (Maize ear and stalk rot fungus) (Fusarium verticillioides): SSN3 (Q4FCZ5)
- Gibberella zeae (strain ATCC MYA-4620 / CBS 123657 / FGSC 9075 / NRRL 31084 / PH-1) (Wheat head blight fungus) (Fusarium graminearum): BUR1 (Q4I5U9)
- Glossina morsitans morsitans (Savannah tsetse fly): Cdk5 (Q2PQN9)
- Homo sapiens (Human): CDK11A (Q9UQ88), CDK11B (P21127), CDK10 (Q15131), CDK12 (Q9NYV4), CDK13 (Q14004), CDK14 (O94921), CDK15 (Q96Q40), CDK16 (Q00536), CDK17 (Q00537), CDK18 (Q07002), CDK19 (Q9BWU1), CDK1 (P06493), CDK20 (Q8IZL9), CDK2 (P24941), CDK3 (Q00526), CDK4 (P11802), CDK6 (Q00534), CDK7 (P50613), CDK8 (P49336), CDK9 (P50750), CDKL1 (Q00532), CDKL2 (Q92772), CDKL3 (Q8IVW4), CDKL4 (Q5MAI5), CDKL5 (O76039), MOK (Q9UQ07), VRK3 (Q8IV63)
- Kluyveromyces lactis (strain ATCC 8585 / CBS 2359 / DSM 70799 / NBRC 1267 / NRRL Y-1140 / WM37) (Yeast) (Candida sphaerica): BUR1 (Q6CRA9), PHO85 (Q92241), SSN3 (Q6CR51)
- Macaca fascicularis (Crab-eating macaque) (Cynomolgus monkey): CDKL2 (Q4R7T5), CDKL3 (Q4R8T9)
- Macaca mulatta (Rhesus macaque): CDK20 (Q5EDC3)
- Medicago sativa (Alfalfa): CDC2A (P24923), CDC2B (Q05006)
- Mesocricetus auratus (Golden hamster): CDK2 (P48963)
- Mus musculus (Mouse): Cdk11b (P24788), Cdk10 (Q3UMM4), Cdk12 (Q14AX6), Cdk13 (Q69ZA1), Cdk14 (O35495), Cdk15 (Q3V3A1), Cdk16 (Q04735), Cdk17 (Q8K0D0), Cdk18 (Q04899), Cdk19 (Q8BWD8), Cdk1 (P11440), Cdk20 (Q9JHU3), Cdk2 (P97377), Cdk3 (Q80YP0), Cdk4 (P30285), Cdk6 (Q64261), Cdk7 (Q03147), Cdk8 (Q8R3L8), Cdk9 (Q99J95), Cdkl1 (Q8CEQ0), Cdkl2 (Q9QUK0), Cdkl3 (Q8BLF2), Cdkl4 (Q3TZA2), Cdkl5 (Q3UTQ8), Mok (Q9WVS4), Vrk3 (Q8K3G5)
- Mycosarcoma maydis (Corn smut fungus) (Ustilago maydis): SSN3 (Q4P9T2)
- Neurospora crassa (strain ATCC 24698 / 74-OR23-1A / CBS 708.71 / DSM 1257 / FGSC 987): stk-1 (Q871M9)
- Oryctolagus cuniculus (Rabbit): CDK14 (B6A7Q3), CDKL2 (Q9TTK0)
- Oryza sativa subsp. indica (Rice): CDKD-1 (A2Y4B6), CDKF-1 (A2YCH5), CDKG-1 (A2X6X1), CDKG-2 (A2XUW1)
- Oryza sativa subsp. japonica (Rice): CDKA-1 (P29618), CDKA-2 (P29619), CDKC-1 (Q6I5Y0), CDKC-2 (Q5JK68), CDKC-1 (Q6ZAG3), CDKD-1 (P29620), CDKE-1 (Q336M2), CDKF-1 (Q5Z754), CDKF-2 (Q2QSL4), CDKF-3 (Q84SN3), CDKF-4 (Q6Z8C8), CDKG-1 (Q6K5F8), CDKG-2 (Q7XUF4), CDKB1-1 (Q8L4P8), CDKB2-1 (Q0J4I1)
- Oryzias curvinotus (Hynann ricefish) (Aplocheilus curvinotus): cdk1 (Q9DGA5)
- Oryzias javanicus (Javanese ricefish) (Aplocheilus javanicus): cdk1 (Q9DGA2)
- Oryzias latipes (Japanese rice fish) (Japanese killifish): cdk1 (Q9DGD3)
- Oryzias luzonensis (Luzon ricefish): cdk1 (Q9DG98)
- Ovis aries (Sheep): B2MVY4
- Oxybasis rubra (Red goosefoot) (Chenopodium rubrum): CDC2 (P93101)
- Parastagonospora nodorum (strain SN15 / ATCC MYA-4574 / FGSC 10173) (Glume blotch fungus) (Phaeosphaeria nodorum): SSN3 (Q0TWJ7)
- Petunia hybrida (Petunia): CDC2 (P43290)
- Pisum sativum (Garden pea) (Lathyrus oleraceus): CDC2 (P19026), P28567
- Plasmodium berghei (strain Anka): CRK2 (Q4Z6R1)
- Plasmodium chabaudi chabaudi: CRK2 (Q4Y4B1)
- Plasmodium falciparum (isolate 3D7): CRK2 (P61075)
- Plasmodium falciparum (isolate K1 / Thailand): CRK2 (Q07785)
- Plasmodium knowlesi (strain H): CRK2 (O96821)
- Plasmodium vivax: CRK2 (Q9XZD6)
- Plasmodium yoelii yoelii: CRK2 (Q7RM49)
- Plecturocebus moloch (Dusky titi monkey) (Callicebus moloch): CDK14 (B0VXL7)
- Pongo abelii (Sumatran orangutan) (Pongo pygmaeus abelii): CDK18 (Q5RD01), CDK1 (Q5RCH1), CDK20 (Q5R7I7), CDKL2 (Q5R754)
- Pyricularia oryzae (strain 70-15 / ATCC MYA-4617 / FGSC 8958) (Rice blast fungus) (Magnaporthe oryzae): SSN3 (A4QXX4)
- Rana dybowskii (Dybovsky's frog) (Korean brown frog): CDK1 (Q9W739)
- Rattus norvegicus (Rat): Cdk11b (P46892), Cdk10 (Q4KM47), Cdk12 (Q3MJK5), Cdk16 (Q63686), Cdk17 (O35831), Cdk18 (O35832), Cdk1 (P39951), Cdk20 (Q4KM34), Cdk2 (Q63699), Cdk4 (P35426), Cdk7 (P51952), Cdk9 (Q641Z4), Cdkl1 (Q66HE7), Cdkl2 (Q5XIT0), Cdkl3 (Q9JM01), Cdkl5 (A0ABK0LCR6)
- Saccharomyces cerevisiae (strain ATCC 204508 / S288c) (Baker's yeast): SGV1 (P23293), CAK1 (P43568), CDC28 (P00546), PHO85 (P17157), SSN3 (P39073)
- Scheffersomyces stipitis (strain ATCC 58785 / CBS 6054 / NBRC 10063 / NRRL Y-11545) (Yeast) (Pichia stipitis): SSN3 (A3LUB9)
- Schizosaccharomyces pombe (strain 972 / ATCC 24843) (Fission yeast): cdc2 (P04551), cdk9 (Q96WV9), csk1 (P36615), pef1 (O74456), srb10 (O13958)
- Sus scrofa (Pig): CDK4 (P79432)
- Theileria annulata: CRK2 (Q26671)
- Theileria parva (East coast fever infection agent): CRK2 (Q27032)
- Trypanosoma brucei brucei: CRK1 (P38973), CRK2 (P54665), CRK3 (P54666)
- Trypanosoma congolense: CRK1 (P54664)
- Vigna aconitifolia (Moth bean) (Phaseolus aconitifolius): CDC2 (Q41639)
- Vigna unguiculata (Cowpea): CDC2 (P52389)
- Xenopus laevis (African clawed frog): cdk14 (Q6DJM7), cdk1-a (P35567), cdk1-b (P24033), cdk2 (P23437), cdk4 (Q91727), cdk7 (P20911), cdk8 (Q66KH9), cdk9-a (Q4V862), cdk9-b (Q7ZX42)
- Xenopus tropicalis (Western clawed frog) (Silurana tropicalis): cdk12 (B5DE93), cdk14 (A4IIW7), cdk8 (Q6P3N6), cdk9 (Q6GLD8)
- Yarrowia lipolytica (strain CLIB 122 / E 150) (Yeast) (Candida lipolytica): BUR1 (Q6C842), PHO85 (Q6C7U8), SSN3 (Q6CCB0)
- Zea mays (Maize): CDC2 (P23111)

This is EC 2.7.11.22, cyclin-dependent kinase.
Other names: cdc2 kinase; cdk-activating kinase; Cdk-activating protein kinase
Class: Transferases (EC 2.-.-.-) > Transferring phosphorus-containing groups (EC 2.7.-.-) > Protein-serine/threonine kinases (EC 2.7.11.-)
Comments:
- Activation of cyclin-dependent kinases requires association of the enzyme with a regulatory subunit referred to as a cyclin.
- It is the sequential activation and inactivation of cyclin-dependent kinases, through the periodic synthesis and destruction of cyclins, that provides the primary means of cell-cycle regulation.
- Formerly EC 2.7.1.37.
